Organism: Saccharomyces cerevisiae
Source: iPTMnet
Note: the organism is that of the substrates

Substrates (phosphorylation sites) (2):
- KSS1 (mitogen-activated serine/threonine-protein kinase KSS1): T183 (PhosphoGRID); Y185 (PhosphoGRID); PMID 11583629, 14734536, 17330950, 20489023
- FUS3 (mitogen-activated serine/threonine-protein kinase FUS3): T180 (PhosphoGRID); Y182 (PhosphoGRID); PMID 11583629, 14734536, 15665377, 20489023, 8306972, 8384702, 8455599, 17330950, 18407956, 9224718

Enzyme: STE7
